MNXR187676: aspartate 4-decarboxylase

Reaction: CO2 + glycine = H(+) + aminomalonate
Mass and charge balanced.
EC numbers: 4.1.1.12 (aspartate 4-decarboxylase)

The same reaction in each source database:
- MetaCyc RXN-19770: aminomalonate + H+ => glycine + CO2
- ModelSEED rxn47857: H+ + Aminomalonate = CO2 + Glycine
